Proposed stereochemical control and a shunt pathway in the biosynthesis of ACT and dihydrogranaticin (DHGRA)
Functional Complementation of Pyran Ring Formation in Actinorhodin Biosynthesis in Streptomyces coelicolor A3(2) by Ketoreductase Genes for Granaticin Biosynthesis. Koji Ichinose, et al. J Bacteriol. 2001 May;183(10):3247-3250. PMC95226, F1

Proposed stereochemical control and a shunt pathway in the biosynthesis of ACT and dihydrogranaticin (DHGRA). Enzymes or putative enzyme complexes are indicated by capital letters, and their encoding genes are shown in parentheses. The early biosynthetic enzymes include a type II minimal PKS, KR, aromatase (ARO), and cyclase (CYC). The intermediates up to the bicyclic intermediate are tentatively shown as enzyme-bound (R-SCO-SEnz.). The numbering of carbon atoms is based on the biosynthetic origin. RED1 and RED2, first and second reductases.
